# PR:000035401

Organism: Saccharomyces cerevisiae
Source: iPTMnet
Note: the organism is that of the substrates

Substrates (phosphorylation sites) (1):
- BUB3 (Bub3p): S15 (PRO); PMID 7969164
